Probable intracellular septation protein A (yciB, b1254, UniProt P0A710)

Organism: Escherichia coli K-12 MG1655
General function: barrier septum assembly
Specific function: Involved in cell division; probably involved in intracellular septation.

Gene Ontology
Function: barrier septum assembly; integral component of plasma membrane